One subsystem of OptFlux repository model iBif452, a genome-scale metabolic model of an organism that the file does not name: 3 reactions and 3 genes.

1. Propionate kinase, EC 2.7.2.1
   ADP_C10H15N5O10P2 + Propanoyl phosphate_C3H7O5P ⇌ ATP_C10H16N5O13P3 + Propionate (n-C3:0)_C3H5O2  (cytosol)
   Genes: BIFADO_01328

2. 2-Oxobutanoate formate lyase, EC 2.3.1.54
   Coenzyme A_C21H36N7O16P3S + 2-Oxobutanoate_C4H6O3 → Formate_CH2O2 + Propanoyl-CoA_C24H36N7O17P3S  (cytosol)
   Genes: BIFADO_02023

3. Phosphate acetyltransferase, EC 2.3.1.8
   Phosphate_H3O4P + Propanoyl-CoA_C24H36N7O17P3S → Coenzyme A_C21H36N7O16P3S + Propanoyl phosphate_C3H7O5P  (cytosol)
   Genes: BIFADO_01329

Genes: BIFADO_01328, BIFADO_02023, BIFADO_01329

Subsystem: Propionate